Automatic matches of the figure's words to Homo sapiens gene names (unchecked): BCR, CD28, PIK3IP1, CD19, INPP4B, PTEN, PI3, MTOR

Caption: Molecules and interactions discussed in the text are highlighted here. Activating events are indicated with black arrows. Inhibitory events are depicted with red lines or arrows. This is not an exhaustive model of the pathway. BCAP, B-cell adapter for PI3K; BCR, B cell receptor; INPP4B, inositol polyphosphate-4-phosphatase type II B; mTOR, mammalian target of rapamycin; PHLPP, PH domain and leucine-rich repeat protein phosphatase; PIK3IP1, PI3K interacting protein 1; PTEN, phosphatase and tensin homolog deleted on chromosome 10; SHIP, src homology 2 containing 5’-inositol phosphatase; TCR, T cell receptor.
Paper: Control of T lymphocyte fate decisions by PI3K signaling. Benjamin Murter, et al. F1000Res. 2020;9:F1000 Faculty Rev-1171. PMC7520711, F1
Pathway figure: Major regulators and effectors of the phosphatidylinositol 3-kinase (PI3K) pathway in lymphocytes
